# Stomach Neoplasms
Organism: Homo sapiens
Source: DisGeNet, disease

Members (289):
- ABT1, ACAD8, ACE, ACTC1, ADRB1, ADRB2, AFP, AGTR2, AHR, AKR1C3, ALB, ALDH1A3, ALDH7A1, ALDOB, ALOX5, ANXA5, APC, APEX1, APOA1, AREG, ARFGAP2, ARID1A, ARL6IP5, ATM, ATP6V0D2, ATR, AURKB, AXIN2, BAP1, BCL2L1, BDNF, BID, BIRC2, BIRC5, BLVRB, BMP2, BMP7, BNIP3, BOP1, BRAF, CA1, CA2, CASP10, CASP8, CAV1, CCND1, CCT7, CD44, CDH1, CDH2
- CDK4, CDKN1A, CDKN1B, CDKN2A, CDKN2D, CHEK2, CHFR, CKB, CLCN3, CLDN3, CLN3, CNPY2, COPS7A, CPSF1, CST1, CST7, CTNNA2, CTSC, CTSL, CXCL8, CYP2A6, DCBLD2, DDB1, DES, DLC1, DNMT1, DNMT3B, DPAGT1, DPYD, EBI3, ECHS1, EEF1A1, EEF1A2, EGFR, ENO1, EPHX3, ERBB2, ERBB3, ERCC1, ERCC2, EXOSC5, F2R, FADS1, FAM168A, FAT4, FBP1, FCGBP, FGFR2, FGG, FHIT
- FILIP1, FKBP2, FSD1, FST, FYN, GADD45A, GAST, GKN1, GLI3, GMPR2, GREM1, GSTP1, HBEGF, HIKESHI, HMOX1, HNRNPL, HOXA2, HRAS, HRH4, HSPA8, HSPB1, HSPD1, HTR1A, ICAM2, ID4, IDH3B, IGFBP3, IGFBP7, IL1B, IL1RN, IL32, IL6, IL6R, ING1, IRF1, IRS2, ITGA5, ITGA8, JUN, KISS1, KISS1R, KLF6, KLK10, KMT2A, KMT2C, KRAS, KRT20, KRT8, LGALS3, LRRC3B
- M6PR, MAPK1, MAPK3, MAPK8, MARK1, MBD3L2, MET, MIA, MLF1, MMP10, MMP7, MRPL13, MRPS11, MRPS18B, MSLN, MSX1, MT2A, MTHFR, MTSS1, MUC1, MUC6, MUTYH, MX1, MYC, NAXD, NBAS, NDUFA2, NDUFS1, NDUFV1, NOP56, NOS3, NPM1, NT5E, PA2G4, PAX6, PDHA1, PGAM1, PHB1, PIK3CA, PLAGL1, PLAU, PLCE1, PLIN2, PLPP1, POLE, POLR1H, POLR3K, PPARG, PPIA, PPIC
- PPP2R1A, PRDX5, PREP, PRKAA1, PRKAB1, PRKCB, PRNP, PRPF19, PSCA, PTGS2, PTOV1, PTPA, PTPRF, PTPRG, PUS1, PYCARD, RAD23A, RANBP10, RARB, RARRES1, RBP1, RBP4, REG4, RGS2, RHOA, RNF43, RORA, RPL13, RPL15, RPL18, RPS15, RPS19, RPS21, RPS26, RPS6, RRP9, RUNX3, RXRB, SCRN1, SELENBP1, SERBP1, SERPINA1, SERPINB2, SERPINE1, SLC1A2, SMAD4, SNAI1, SNRPB, SNX5, SOD2
- SPRR2A, SPZ1, SREBF2, STAT3, SUCLG1, SYMPK, TAF15, TBX3, TFAP2C, TGFA, THBD, TIMP3, TMEM63A, TNF, TNFRSF9, TNFSF9, TP53, TPM3, TRAP1, TUBA1C, TWIST1, TYMP, TYMS, UBR5, UBXN1, ULBP2, UMPS, URM1, WDR46, WIF1, WWOX, XAF1, XRCC1, XRCC3, ZBTB20, ZNF160, ZNF177, ZNF559, ZNF593